Anti-Inflammatory Activities of the Ethanol Extract of Prasiola japonica, an Edible Freshwater Green Algae, and Its Various Solvent Fractions in LPS-Induced Macrophages and Carrageenan-Induced Paw Edema via the AP-1 Pathway
Anti-Inflammatory Activities of the Ethanol Extract of Prasiola japonica, an Edible Freshwater Green Algae, and Its Various Solvent Fractions in LPS-Induced Macrophages and Carrageenan-Induced Paw Edema via the AP-1 Pathway. Laily Rahmawati, et al. Molecules. 2022 Jan;27(1):194. PMC8746635, F7

Schematic: anti-inflammatory mechanisms of Pj-EE-CF in the suppression of AP-1 signaling pathway.

Automatic matches of the figure's words to Homo sapiens gene names (unchecked): MYD88, IL1B, TLR4, MMP9, MMP2
